Organism: Xanthobacter versatilis

Member: 2,3-dihydroxyphenylpropionate/2,3-dihydroxicinnamic acid 1,2-dioxygenase, gene mhpB (Xaut_0932), UniProt A7IDU0, EC 1.13.11.16
  3-(2,3-dihydroxyphenyl)propanoate + O2 = (2Z,4E)-2-hydroxy-6-oxonona-2,4-dienedioate + H(+) [RHEA:23840]
  (2E)-3-(2,3-dihydroxyphenyl)prop-2-enoate + O2 = (2Z,4E,7E)-2-hydroxy-6-oxonona-2,4,7-trienedioate + H(+) [RHEA:25054]
  Cofactors: Fe(2+)
  Function: Catalyzes the non-heme iron(II)-dependent oxidative cleavage of 2,3-dihydroxyphenylpropionic acid and 2,3-dihydroxicinnamic acid into 2-hydroxy-6-ketononadienedioate and 2-hydroxy-6-ketononatrienedioate, respectively.
  Evidence for the pathway: by sequence model

Pathway: 3-phenylpropanoate degradation (aromatic compound metabolism) in Xanthobacter versatilis.
